Organism: Homo sapiens
Source: CollecTRI2
Regulator class: other regulator or complex
Content: signed links from curated resources and from text mining of abstracts (ExTRI2); counts in brackets are statements of an increase or a decrease

Activated targets (4):
- JAG1 (jagged canonical Notch ligand 1): GOA
- JAG2 (jagged canonical Notch ligand 2): GOA
- NOTCH1 (notch receptor 1): GOA
- NOTCH2 (notch receptor 2): GOA

Repressed targets (1):
- DLL1 (delta like canonical Notch ligand 1): GOA

Regulator: CD46 (CD46 molecule)
